# (3S)-3-[2-Methyl-3-(3-methylbut-2-en-1-yl)oxiran-2-yl]-4-methylidenecyclohexan-1-one + [Reduced NADPH---hemoprotein reductase] + Oxygen <=> 5-Dehydro-6-demethoxyfumagillol + [Oxidized NADPH---hemoprotein reductase] + H2O
KEGG reaction R13120

[Equation]
(3S)-3-[2-Methyl-3-(3-methylbut-2-en-1-yl)oxiran-2-yl]-4-methylidenecyclohexan-1-one + [Reduced NADPH---hemoprotein reductase] + Oxygen <=> 5-Dehydro-6-demethoxyfumagillol + [Oxidized NADPH---hemoprotein reductase] + H2O

[Compounds]
- H2O (C00001, H2O)
- Oxygen (C00007, O2)
- [Reduced NADPH---hemoprotein reductase] (C03024)
- [Oxidized NADPH---hemoprotein reductase] (C03161)
- (3S)-3-[2-Methyl-3-(3-methylbut-2-en-1-yl)oxiran-2-yl]-4-methylidenecyclohexan-1-one (C22628, C15H22O2)
- 5-Dehydro-6-demethoxyfumagillol (C22629, C15H22O3)

[Enzymes]
- 5-dehydro-6-demethoxyfumagillol synthase (EC 1.14.14.184)
